Lamin-B Receptor (Lamin-B receptor, LBR, UniProt Q14739)

Organism: Homo sapiens

Function
Anchors the lamina and the heterochromatin to the inner nuclear membrane.

Reactions catalysed
4,4-dimethyl-5α-cholesta-8,14,24-trien-3β-ol + NADPH + Hydrogen Ion => 4,4-Dimethyl-5a-cholesta-8,24-dien-3-b-ol + NADP
4,4-Dimethyl-5α-cholesta-8,14-dien-3β-ol + NADPH + Hydrogen Ion => 4,4-Dimethyl-5a-cholesta-8-en-3b-ol + NADP